Organism: Laccaria bicolor (strain S238N-H82 / ATCC MYA-4686) (Bicoloured deceiver) (Laccaria laccata var. bicolor)

Member: Very-long-chain 3-oxoacyl-CoA reductase, gene LACBIDRAFT_192627, UniProt B0D8R3, EC 1.1.1.330
  a very-long-chain (3R)-3-hydroxyacyl-CoA + NADP(+) = a very-long-chain 3-oxoacyl-CoA + NADPH + H(+) [RHEA:48680]
  Location: Endoplasmic reticulum membrane; Single-pass membrane protein
  Evidence for the pathway: by similarity

Pathway: fatty acid biosynthesis (lipid metabolism) in Laccaria bicolor (strain S238N-H82 / ATCC MYA-4686) (Bicoloured deceiver) (Laccaria laccata var. bicolor).
